Microtubule affinity regulating kinases
Organism: Homo sapiens
Source: HGNC, mainclass

Members (4):
1. MARK1, MARK2, MARK3, MARK4